Reaction: Papain-like protease + Pranlukast <-> Enzyme-inhibitor complex (SABIO-RK)

Middle East respiratory syndrome-related coronavirus: enzyme, orf1ab (K4LC41), rep (K9N7C7), 1a (K9N638). Source: Identification and design of novel small molecule inhibitors against MERS-CoV papain-like protease via high-throughput screening and molecular modeling. Version 2 (PMID 30940566).
  Papain-like protease + Pranlukast => Enzyme-inhibitor complex
Also curated for: Middle East respiratory syndrome-related coronavirus EC 3.4.22.n14 (PMID 30940566).